Reaction: 1-20:5(5Z,8Z,11Z,14Z,17Z)-2-lysophosphatidylethanolamine (MNXM1091657) + (5Z,8Z,11Z,14Z)-eicosatetraenoyl-CoA (MNXM1104493) = Phosphatidylethanolamine(20:5(5Z,8Z,11Z,14Z,17Z)/20:4(5Z,8Z,11Z,14Z)) (MNXM1093907) + CoA (MNXM727276)
Not balanced or not checked.
Compounds:
- 1-20:5(5Z,8Z,11Z,14Z,17Z)-2-lysophosphatidylethanolamine (MNXM1091657; biggM:1agpe205)
- (5Z,8Z,11Z,14Z)-eicosatetraenoyl-CoA (MNXM1104493; chebi:57368), C41H62N7O17P3S, charge -4, SMILES CCCCC/C=C\C/C=C\C/C=C\C/C=C\CCCC(=O)SCCNC(=O)CCNC(=O)[C@H](O)C(C)(C)COP(=O)([O-])OP(=O)([O-])OC[C@H]1O[C@@H](N2C=NC3=C2N=CN=C3N)[C@H](O)[C@@H]1OP(=O)([O-])[O-]
- Phosphatidylethanolamine(20:5(5Z,8Z,11Z,14Z,17Z)/20:4(5Z,8Z,11Z,14Z)) (MNXM1093907; biggM:pe205n3204n6)
- CoA (MNXM727276; chebi:57287), C21H32N7O16P3S, charge -4, SMILES CC(C)(COP(=O)([O-])OP(=O)([O-])OC[C@H]1O[C@@H](N2C=NC3=C2N=CN=C3N)[C@H](O)[C@@H]1OP(=O)([O-])[O-])[C@@H](O)C(=O)NCCC(=O)NCCS

The same reaction in each source database:
- BiGG: Coenzyme A + Phosphatidylethanolamine(20:5(5Z,8Z,11Z,14Z,17Z)/20:4(5Z,8Z,11Z,14Z)) = C20:4-CoA + 1-20:5(5Z,8Z,11Z,14Z,17Z)-2-lysophosphatidylethanolamine

Names: 2-lysophosphatidylethanolamine O-acyl transferase (20:5(5Z,8Z,11Z,14Z,17Z)/20:4(5Z,8Z,11Z,14Z))

Source identifiers: BiGG LPEAT_EPA_ARA_sn2_c
MetaNetX MNXR159361
